Candidate Homo sapiens genes, from OCR of the figure and alias matching: C3, C1S, C2, C4B, C5

Caption: The three primary routes for activation of complement are: (1) the lectin pathway (LP), (2) the classical pathway (CP), and (3) the alternative pathway (AP). The LP and CP are activated when specific triggers are recognized by host pattern-recognition receptors (PRRs). The AP is constitutively active. Initial activation through the LP or CP generates a shared C3 convertase (C4b•C2a). In the AP, C3b pairs with factor B (FB) to form the AP proconvertase (C3b•B), which is processed by factor D (FD) to form the AP C3 convertase (C3b•Bb). Both types of C3 convertases cleave C3 to generate C3a and C3b. C3a is an anaphylatoxin, a substance that promotes an inflammatory response. C3b that lands on the surface of a healthy host cell is quickly inactivated; C3b that attaches to the surface of a pathogen or altered host cell triggers a rapid amplification loop to generate more C3b, resulting in opsonization. C3b also complexes with the C3 convertases to form the C5 convertases (C4b•C2a•C3b and C3b•Bb•C3b). In the terminal complement cascade, C5 convertases cleave C5 into C5a (an anaphylatoxin) and C5b. C5b combines with C6–9 to form the membrane attack complex (MAC), also referred to as the terminal complement complex (TCC). Regulatory factors () act at various stages of the cascade to control complement activation via their decay accelerating activity and/or cofactor activity. Additional abbreviations: PAMPs = pathogen-associated molecular patterns; MBL = mannose-binding lectin; MASPs = mannose-binding lectin-associated serine proteases.
Paper: Complementopathies. Andrea C. Baines, et al. Blood Rev. ;31(4):213-223. PMC5513767, F1
Pathway figure: Complementopathies
